MetJ regulon
Tolumonas auensis DSM 9187, RegPrecise 3

Biological process: Methionine metabolism; Methionine biosynthesis
Effector: S-adenosylmethionine
Regulator family: MetJ
Regulator locus tag: Tola_0127
Regulog: MetJ - Psychromonadaceae/Aeromonadales
Regulator type: Transcription factor
Regulation mode: repressor
Size: 11 genes in 7 operons
Method: comparative genomics reconstruction; positions are relative to the first gene's start codon

Regulated operons:
Operon metA-metH
  Sites: AGATTTCC-(0)-GGATGTCC at -49 (score 5.4); GGATGTCC-(0)-AGACGTTT at -41 (score 6)
  metA (Tola_2128): Homoserine O-succinyltransferase (EC 2.3.1.46)
  metH (Tola_2127): 5-methyltetrahydrofolate--homocysteine methyltransferase (EC 2.1.1.13)
Operon metN-metI-metQ
  Sites: AGACGTCT-(0)-AAACATCC at -140 (score 7.6); AAACATCC-(0)-AAATGTCC at -132 (score 6)
  metN (Tola_0251): Methionine ABC transporter ATP-binding protein
  metI (Tola_0250): Methionine ABC transporter permease protein
  metQ (Tola_0249): Methionine ABC transporter substrate-binding protein
Operon metR
  Sites: GGATGTTT-(0)-AGATGTCC at -96 (score 6.2); AGATGTCC-(0)-GGATGTTT at -88 (score 5.6)
  metR (Tola_2943): Homocysteine-responsive transcriptional regulator of methionine metabolism, LysR family
Operon metF
  Sites: GGACATTT-(0)-AGACGTCC at -89 (score 7); AGACGTCC-(0)-AAACATCT at -81 (score 7.2)
  metF (Tola_0061): 5,10-methylenetetrahydrofolate reductase (EC 1.5.1.20)
Operon metJ
  Sites: ACACTTCT-(0)-GGACGTCT at -95 (score 6.7); GGACGTCT-(0)-ACATGGCT at -87 (score 6.5)
  metJ (Tola_0127): S-adenosylmethionine-responsive transcriptional repressor MetJ
Operon metB-metL
  Sites: AGCCATGT-(0)-AGACGTCC at -83 (score 6.8); AGACGTCC-(0)-AGAAGTGT at -75 (score 5.9)
  metB (Tola_0128): Cystathionine gamma-synthase (EC 2.5.1.48)
  metL (Tola_0129): Aspartokinase (EC 2.7.2.4) / Homoserine dehydrogenase (EC 1.1.1.3)
Operon metE
  Sites: AGCCATGT-(0)-AAACATCC at -45 (score 6.4); AAACATCC-(0)-GGACATCT at -37 (score 6.1); GGACATCT-(0)-AAACATCC at -29 (score 7)
  metE (Tola_2944): 5-methyltetrahydropteroyltriglutamate--homocysteine methyltransferase (EC 2.1.1.14)
